Curated chemical-gene interactions, Comparative Toxicogenomics Database
Organism: Rattus norvegicus

The compound affects the secretion of protein:
- Edn3 (PMID 15949640)

Interactions in context:
- Nitric Oxide inhibits the reaction [SLC4A2 protein promotes the reaction [Cyclic AMP results in increased transport of the compound]] (PMID 12612912)
- SLC4A2 protein promotes the reaction [Cyclic AMP results in increased transport of the compound] (PMID 12612912)
- SLC9A2 protein affects the transport of the compound (PMID 11704563)
- [3-(2-(3-guanidino-2-methyl-3-oxo-propenyl)-5-methylphenyl)-N-isopropylidene-2-methyl-acrylamide dihydrochloride results in decreased activity of SLC9A3 protein] which results in increased secretion of the compound (PMID 12881227)
- [5-dimethylamiloride results in decreased activity of SLC9A3 protein] which results in increased secretion of the compound (PMID 12881227)
- SLC9A3 protein affects the transport of the compound (PMID 11704563)
- SLC9A3 protein affects the uptake of the compound (PMID 12427137)

Effects on cell and tissue processes:
- the compound results in decreased high-affinity phosphate transmembrane transporter activity, in Aorta, Muscle, Smooth, Vascular, Cells, Cultured (PMID 31886722)
- [the compound results in decreased high-affinity phosphate transmembrane transporter activity] which results in decreased uptake of Phosphates, in Aorta, Muscle, Smooth, Vascular, Cells, Cultured (PMID 31886722)
- Atropine inhibits the reaction [[Dichlorvos affects monoatomic anion homeostasis] which results in increased abundance of the compound], in Liver (PMID 39733793)
- [Dichlorvos affects monoatomic anion homeostasis] which results in increased abundance of the compound, in Liver (PMID 39733793)
- Hesperidin inhibits the reaction [[Dichlorvos affects monoatomic anion homeostasis] which results in increased abundance of the compound], in Liver (PMID 39733793)
- Melatonin inhibits the reaction [[Tenofovir affects renal tubular secretion] which results in increased abundance of the compound], in Urine (PMID 33146023)
- [Tenofovir affects renal tubular secretion] which results in increased abundance of the compound, in Urine (PMID 33146023)

Compound: Bicarbonates (MeSH D001639)
